MNXR162462: Acetyl Coenzyme A C-Acyltransferase

Reaction: acetyl-CoA + Cis,Cis-Palmito-7,10-Dienoyl Coenzyme A = 3-oxo-(9Z,12Z)-octadecadienoyl-CoA + CoA
Mass and charge balanced.
Compounds:
- acetyl-CoA (MNXM1104266; chebi:57288), C23H34N7O17P3S, charge -4, SMILES CC(=O)SCCNC(=O)CCNC(=O)[C@H](O)C(C)(C)COP(=O)([O-])OP(=O)([O-])OC[C@H]1O[C@@H](N2C=NC3=C2N=CN=C3N)[C@H](O)[C@@H]1OP(=O)([O-])[O-]
- Cis,Cis-Palmito-7,10-Dienoyl Coenzyme A (MNXM744477; biggM:CE0849), C37H58N7O17P3S, charge -4, SMILES CCCCC/C=C\C/C=C\CCCCCC(=O)SCCNC(=O)CCNC(=O)C(O)C(C)(C)COP(=O)([O-])OP(=O)([O-])OCC1O[C@H](N2C=NC3=C2N=CN=C3N)C(O)C1OP(=O)([O-])[O-]
- 3-oxo-(9Z,12Z)-octadecadienoyl-CoA (MNXM149530; chebi:74013), C39H60N7O18P3S, charge -4, SMILES CCCCC/C=C\C/C=C\CCCCCC(=O)CC(=O)SCCNC(=O)CCNC(=O)[C@H](O)C(C)(C)COP(=O)([O-])OP(=O)([O-])OC[C@H]1O[C@@H](N2C=NC3=C2N=CN=C3N)[C@H](O)[C@@H]1OP(=O)([O-])[O-]
- CoA (MNXM727276; chebi:57287), C21H32N7O16P3S, charge -4, SMILES CC(C)(COP(=O)([O-])OP(=O)([O-])OC[C@H]1O[C@@H](N2C=NC3=C2N=CN=C3N)[C@H](O)[C@@H]1OP(=O)([O-])[O-])[C@@H](O)C(=O)NCCC(=O)NCCS

The same reaction in each source database:
- BiGG RE1531M (Acetyl Coenzyme A C-Acyltransferase): Acetyl-CoA + Cis,Cis-Palmito-7,10-Dienoyl Coenzyme A = Coenzyme A + 3-oxolinoleoyl-CoA; 3-oxo-(9Z,12Z)-9,12-Octadecadienoyl CoA
- BiGG RE1531X (Acetyl Coenzyme A C-Acyltransferase): Acetyl-CoA + Cis,Cis-Palmito-7,10-Dienoyl Coenzyme A = Coenzyme A + 3-oxolinoleoyl-CoA; 3-oxo-(9Z,12Z)-9,12-Octadecadienoyl CoA
